Caption: (A) Gene organization of the salinamide (sln) biosynthetic gene cluster from Streptomyces sp. CNB-091 (see for the proposed function assignments of the coding sequences). (B) Proposed biosynthesis of salinamides. The A domain of Sln8 is able to accept isoleucine and valine; consequently two different salinamide series are biosynthesized. All ‘Ile’ derivatives, 1–3 and 5–8, are illustrated within this figure, however 4 is the only ‘Val’ derivative represented as it is a significant pathway product (see ). Abbreviations: A, adenylation; AT, acyltransferase; C, condensation; CP, carrier protein; E, epimerization; FAS, fatty acid synthase; p-HPG, hydroxyphenylglycine; KR, ketoreductase; KS, ketosynthase;; MT, methyltransferase; TE, thioesterase.
Paper: A Peptidyl Transesterifying Type I Thioesterase in Salinamide Biosynthesis. Lauren Ray, et al. Angew Chem Int Ed Engl. ;55(1):364-367. PMC4715598, F1
Pathway figure: Gene organization of the salinamide (sln) biosynthetic gene cluster from Streptomyces sp
